Reaction: S-adenosyl-L-homocysteine + (S)-norreticuline = S-adenosyl-L-methionine + (S)-3'-Hydroxycoclaurine
Not balanced or not checked.

The same reaction in each source database:
- ModelSEED: S-Adenosyl-L-methionine + (S)-3'-Hydroxycoclaurine = S-Adenosyl-homocysteine + (S)-Norreticuline

Names: S-Adenosyl-L-methionine:3'-hydroxy-N-methyl-(S)-coclaurine 4'-O-methyltransferase; 4'-O-methyltransferase; R05212; S-Adenosyl-L-methionine:3'-hydroxy-N-methyl-(S)-coclaurine; 3'-hydroxy-N-methyl-(S)-coclaurine 4'-O-methyltransferase
EC numbers: 2.1.1.116 (3'-hydroxy-N-methyl-(S)-coclaurine 4'-O-methyltransferase)
Source identifiers: ModelSEED rxn03527
MetaNetX MNXR144536
